Curated chemical-gene interactions, Comparative Toxicogenomics Database
Organism: Mus musculus

Effects on cell and tissue processes:
- the compound inhibits the reaction [[Lipopolysaccharides affects nitric oxide transport] which results in increased export of Nitric Oxide], in RAW 264.7 Cells (PMID 28629242)

Compound: 10-methyl-3-(6-methylpyridin-3-yl)-9,10,11,12-tetrahydro-8H-(1,4)diazepino(5',6'-4,5)thieno(3,2-f)quinolin-8-one (MeSH C549914)
